Fatty acid (Anteiso-C17:1) (cpd15597) in ModelSEED biochemistry

formula C17H31O2, charge -1, mass 267.0

BiGG fa10

Formed in:
- 11 NADPH + 16 H+ + 6 Malonyl-CoA + 2-Methylbutyryl-CoA <=> 5 H2O + 11 NADP + 7 CoA + 6 CO2 + Fatty acid (Anteiso-C17:1) (rxn10026)
Consumed in:
- ATP + CoA + Fatty acid (Anteiso-C17:1) <=> PPi + AMP + Anteiso-C17:1 CoA (rxn10020, EC 6.2.1.3)